Metabolic modulation predicts heart failure tests performance
Metabolic modulation predicts heart failure tests performance. Daniel Contaifer, et al. PLoS One. 2019;14(6):e0218153. PMC6586291, F5

The metabolic changes affecting heart failure patients based in heart failure test performance includes glutathione anti-oxidative pathway, branched-chain amino acid (BCAA) biosynthesis, pentose cycle, tricarboxylic acid cycle (TCA), fatty acid (FA) metabolism, sphingolipids and glycerophospholipids metabolism, and tryptophan metabolism. Arrow represents predicted elevation or decrease variables in poor test performance. Only predictors with coefficients higher than 0.3 were used. Some metabolites not detected in the analysis were included in the figure to complement the metabolic pathways. Direction of pathways are proposed based in the metabolic modulation found in the study. TCA = tricarboxylic acid; PC = phosphatidylcholine; DAG = diacylglycerol; PI = phosphatidylinositol; Cer = ceramide; CE = cholesteryl ester; FA = fatty acid; LPC = lysophosphatidylcholine R* = reactive oxygen species.
